Spop (MGI:MGI:1343085)
GO-CAM causal activity model. Organism: Mus musculus.

Annotated activities:
- Spop has RNA polymerase II-specific DNA-binding transcription factor binding; input Gli3 [physical interaction: PMID 19684112]
- Spop has RNA polymerase II-specific DNA-binding transcription factor binding; input Gli2 [physical interaction: PMID 19684112]
- Spop acts causally upstream of or within positive regulation of type B pancreatic cell apoptotic process [genetic interaction: PMID 20679732]
- Spop acts causally upstream of or within ubiquitin-dependent protein catabolic process [direct assay: PMID 19684112]
- Spop acts causally upstream of or within proteasome-mediated ubiquitin-dependent protein catabolic process (input Pdx1) [genetic interaction: PMID 20811152]
- Spop acts causally upstream of or within glucose homeostasis [genetic interaction: PMID 20679732]
- Spop acts causally upstream of or within negative regulation of transcription by RNA polymerase II [direct assay: PMID 15121856]
- Spop acts causally upstream of or within positive regulation of endoplasmic reticulum stress-induced intrinsic apoptotic signaling pathway [genetic interaction: PMID 20811152]
- Spop has protein binding; input Pdx1 [physical interaction: PMID 15121856]
Other statements:
- Spop (located in nuclear speck (part of fibroblast)) [direct assay: PMID 19684112]
- Spop (located in nuclear speck) [direct assay: PMID 15121856]